PMID:30186101 mouse
Organism: Mus musculus
Type: Gene Ontology causal activity model
Gene products: 4833418N02Rik, 9630028B13Rik, A330008L17Rik, A930024E05Rik, AI504432, Dnmt1, Dnmt3a, Dnmt3b, Dubr, Eomes, Gadd45a, Gadd45g, Gm20735, Mbd2, Mir124a-1hg, Mir17hg, Mir9-2, Mir99ahg, Pax6, Tbr1

Activities:
1. chromatin DNA binding, enabled by Eomes [PMID 30186101]
   input: Pax6 [PMID 30186101]; Tbr1 [PMID 30186101]; Eomes [PMID 30186101]
   occurs in: neocortex [PMID 30186101]
2. chromatin DNA binding, enabled by Pax6 [PMID 30186101]
   input: Pax6 [PMID 30186101]; Eomes [PMID 30186101]
   occurs in: neocortex [PMID 30186101]
3. chromatin DNA binding, enabled by Tbr1 [PMID 30186101]
   input: Eomes [PMID 30186101]
   occurs in: neocortex [PMID 30186101]
4. activity of Pax6 [PMID 30186101]
   occurs in: neocortex [PMID 30186101]
   part of: neuron differentiation [PMID 30186101]
5. activity of Eomes [PMID 30186101]
   occurs in: neocortex [PMID 30186101]
   part of: neuron differentiation [PMID 30186101]
6. activity of Pax6 [PMID 30186101]
   occurs in: neocortex [PMID 30186101]
   part of: positive regulation of transcription by RNA polymerase II [PMID 30186101]
7. activity of Eomes [PMID 30186101]
   occurs in: neocortex [PMID 30186101]
   part of: positive regulation of transcription by RNA polymerase II [PMID 30186101]
8. activity of Pax6 [PMID 30186101]
   occurs in: neocortex [PMID 30186101]
   part of: astrocyte differentiation [PMID 30186101]
9. activity of Eomes [PMID 30186101]
   occurs in: neocortex [PMID 30186101]
   part of: astrocyte differentiation [PMID 30186101]
10. activity of Pax6 [PMID 30186101]
   occurs in: neocortex [PMID 30186101]
   part of: cerebral cortex regionalization [PMID 30186101]
11. activity of Eomes [PMID 30186101]
   occurs in: neocortex [PMID 30186101]
   part of: cerebral cortex regionalization [PMID 30186101]
12. activity of Pax6 [PMID 30186101]
   occurs in: neocortex [PMID 30186101]
   part of: chromatin remodeling [PMID 30186101]
13. activity of Eomes [PMID 30186101]
   occurs in: neocortex [PMID 30186101]
   part of: chromatin remodeling [PMID 30186101]
14. activity of Tbr1 [PMID 30186101]
   occurs in: neocortex [PMID 30186101]
   part of: chromatin remodeling [PMID 30186101]
15. activity of Pax6 [PMID 30186101]
   occurs in: neocortex [PMID 30186101]
   part of: neuron migration [PMID 30186101]
16. activity of Eomes [PMID 30186101]
   occurs in: neocortex [PMID 30186101]
   part of: neuron migration [PMID 30186101]
17. activity of Tbr1 [PMID 30186101]
   occurs in: neocortex [PMID 30186101]
   part of: gene expression (input AI504432; input 4833418N02Rik; input Gm20735) [PMID 30186101]
18. activity of Pax6 [PMID 30186101]
   occurs in: neocortex [PMID 30186101]
   part of: cerebral cortex development [PMID 30186101]
19. activity of Eomes [PMID 30186101]
   occurs in: neocortex [PMID 30186101]
   part of: cerebral cortex development [PMID 30186101]
20. activity of Tbr1 [PMID 30186101]
   occurs in: neocortex [PMID 30186101]
   part of: cerebral cortex development [PMID 30186101]
21. activity of Pax6 [PMID 30186101]
   part of: gene expression (input Pax6; input Eomes; input Gadd45g) [PMID 30186101]
22. activity of Eomes [PMID 30186101]
   part of: gene expression (occurs in neocortex; input Tbr1; input Pax6; input Mbd2; input Dnmt3a; input Gadd45g; input Gadd45a; input AI504432; input Gm20735; input Mir9-2) [PMID 30186101]
Other statements:
- 9630028B13Rik (located in cerebral cortex subventricular zone) [PMID 30186101]
- A330008L17Rik (located in cerebral cortex subventricular zone) [PMID 30186101]
- A930024E05Rik (located in cerebral cortex subventricular zone) [PMID 30186101]
- Dnmt1 (located in radial glial cell) [PMID 30186101]
- Dnmt3a (located in radial glial cell) [PMID 30186101]
- Dnmt3b (located in radial glial cell) [PMID 30186101]
- Dubr (located in cerebral cortex subventricular zone) [PMID 30186101]
- Mir124a-1hg (located in neuron) [PMID 30186101]
- Mir17hg (located in cerebral cortex ventricular zone) [PMID 30186101]
- Mir99ahg (located in cerebral cortex subventricular zone) [PMID 30186101]